Reaction: nitrite [side 1] + nitrate [side 2] = nitrite [side 2] + nitrate [side 1]
Mass and charge balanced. Transport between compartments.
Compounds:
- nitrite (MNXM107; chebi:16301), NO2, charge -1, SMILES O=N[O-]
- nitrate (MNXM732398; chebi:17632), NO3, charge -1, SMILES O=[N+]([O-])[O-]

The same reaction in each source database:
- BiGG: Nitrate [cytosol] + Nitrite [extracellular] = Nitrite [cytosol] + Nitrate [extracellular]
- BiGG: Nitrate [cytosol] + Nitrite [periplasm] = Nitrite [cytosol] + Nitrate [periplasm]
- MetaCyc: nitrate [outside] + nitrite [inside] => nitrate [inside] + nitrite [outside]
- Rhea: nitrate(in) + nitrite(out) = nitrate(out) + nitrite(in)
- ModelSEED: Nitrite [inside] + Nitrate [outside] = Nitrite [outside] + Nitrate [inside]
- VMH: Nitrate [extracellular] + Nitrite [cytosol] => Nitrite [extracellular] + Nitrate [cytosol]
- VMH: Nitrite [cytosol] + Nitrate [periplasm] => Nitrite [periplasm] + Nitrate [cytosol]

Names: Nitrate transport in via nitrite antiport; Nitrate transport in via nitrite antiport (periplasm); nitrate:nitrite antiport; TRANS-RXN0-239.cp; nitrate transport in via nitrite antiport; NO3t7

Source identifiers: BiGG NO3t7, BiGG NO3t7pp, MetaCyc TRANS-RXN0-239, Rhea 28743, ModelSEED rxn09004, ModelSEED rxn10177, VMH NO3t7, VMH NO3t7pp
MetaNetX MNXR101995
